A compound

[Properties]
  Formula: C4H6N2O2
  Exact mass: 114.0429
  Mol weight: 114.10

[Reactions]
  this compound + H2O <=> Glycylglycine (R03810, EC 3.5.2.13)

This compound is 2,5-Dioxopiperazine.
KEGG compound C02777
Also called: Diketopiperazine; 2,5-Diazacyclohexane-1,4-dione; 2,5-Piperazinedione; Glycine anhydride

[Cross-references]
  CAS: 106-57-0
  PubChem: 5728
  ChEBI: 16535
  KNApSAcK: C00014894
  J-GLOBAL: J4.036C
